PAOX (Homo sapiens): relations recorded in HumanCyc
These relations were computed from reaction records, so a cited paper may support only one of the underlying steps.

PAOX catalyses a step that precedes the step catalysed by CAT [PMID 1999334, 8769411, 9359869, 10656833, 10666617, 11454677 and 6 more]; DHPS; EPX; GPX1 [PMID 5549561, 8204670]; GPX2 [PMID 8428933]; GPX3 [PMID 3619451, 3668526]; GPX5; GPX6; GPX7 [PMID 22157330]; GPX8; LPO; PRDX1; PRDX2; PXDN; PXDNL; SMS [PMID 2730590]; SRM [PMID 2730590]; TPO.